Reaction: 1,2-Dipalmitoyl-3-butanoyl glycerol + CoA = 1,2-Dipalmitoyl glycerol + butanoyl-CoA
Not balanced or not checked.
Compounds:
- 1,2-Dipalmitoyl-3-butanoyl glycerol (MNXM1099605; sabiorkM:29913)
- CoA (MNXM727276; chebi:57287), C21H32N7O16P3S, charge -4, SMILES CC(C)(COP(=O)([O-])OP(=O)([O-])OC[C@H]1O[C@@H](N2C=NC3=C2N=CN=C3N)[C@H](O)[C@@H]1OP(=O)([O-])[O-])[C@@H](O)C(=O)NCCC(=O)NCCS
- 1,2-Dipalmitoyl glycerol (MNXM1099606; sabiorkM:29914)
- butanoyl-CoA (MNXM1104300; chebi:57371), C25H38N7O17P3S, charge -4, SMILES CCCC(=O)SCCNC(=O)CCNC(=O)[C@H](O)C(C)(C)COP(=O)([O-])OP(=O)([O-])OC[C@H]1O[C@@H](N2C=NC3=C2N=CN=C3N)[C@H](O)[C@@H]1OP(=O)([O-])[O-]

The same reaction in each source database:
- SABIO-RK: Butanoyl-CoA + 1,2-Dipalmitoyl glycerol = Coenzyme A + 1,2-Dipalmitoyl-3-butanoyl glycerol

Names: diacylglycerol O-acyltransferase
EC numbers: 2.3.1.20 (diacylglycerol O-acyltransferase)
Source identifiers: SABIO-RK 14157
MetaNetX MNXR172059
